salicylideneaniline
Homo sapiens, Comparative Toxicogenomics Database, MeSH C510217

Interactions in context:
- [oxovanadium IV binds to salicylideneaniline analog] which results in decreased activity of PTPN1 protein (PMID 22864521)
- [oxovanadium IV binds to salicylideneaniline analog] which results in decreased activity of PTPN11 protein (PMID 22864521)
- [oxovanadium IV binds to salicylideneaniline analog] which results in decreased activity of PTPN2 protein (PMID 22864521)
- [oxovanadium IV binds to salicylideneaniline analog] which results in decreased activity of PTPN6 protein (PMID 22864521)
- [oxovanadium IV binds to salicylideneaniline analog] which results in decreased activity of PTPN9 protein (PMID 22864521)
